Ortholog: L,D-transpeptidase ErfK/SrfK
KEGG ortholog K16291
Symbol: erfK

Functional classification:
  KEGG Orthology (KO) > Brite Hierarchies > Protein families: metabolism > Peptidases and inhibitors
  KEGG Orthology (KO) > Brite Hierarchies > Protein families: metabolism > Peptidoglycan biosynthesis and degradation proteins
  Peptidases and inhibitors > Cysteine peptidases > Family C82
  Peptidoglycan biosynthesis and degradation proteins > Peptidoglycan biosynthesis and degradation > Transpeptidase

Genes in model organisms:
  Escherichia coli K-12 MG1655: ldtA
  Pseudomonas aeruginosa PAO1: PA2854

Cross-references:
  COG: COG1376
  GO: 0071972

References:
  Magnet S et al. Identification of the L,D-transpeptidases for peptidoglycan cross-linking in Escherichia coli. J Bacteriol 190:4782-5 (2008) PMID:18456808
